Pathway figure: Molecular mechanisms of NUFIP1 in pathological processes Different colored lines represent distinct pathological processes
Paper: NUFIP1 at the crossroads of ribophagy and disease: unveiling therapeutic implications. Zhifu Li, et al. J Transl Med. 2026;24(NA). PMC12801671, F3
Possible Homo sapiens genes, matched automatically to the figure's text: ATF6, MYC, ATRIP, ATR, HMGA2

Caption: Molecular mechanisms of NUFIP1 in pathological processes Different colored lines represent distinct pathological processes. NUFIP1 regulates pathological processes such as unfolded protein response (UPR), ribophagy, nucleoside release, cellular senescence, PANoptosis, and DNA damage response. (Fig. 3A) Overactivation of the UPR can lead to cell apoptosis, whereas ribophagy suppresses the UPR and thereby inhibits apoptosis. Rapamycin upregulates NUFIP1 by inhibiting mTORC1, thereby suppressing the overactivated UPR. Under nutrient-deficient conditions, nucleosides generated through ribophagy are taken up by PDAC cells, thereby promoting tumor growth. (Fig. 3B) Low-protein diet conditions downregulate NUFIP1, thereby inhibiting the DDR. Downregulation of NUFIP1 activates the HMGA2/SAHF and p53/p21 pathways, thereby promoting cellular senescence. Downregulation of NUFIP1 activates the cGAS-STING (cyclic GMP-AMP synthase-stimulator of interferon genes) pathway, thereby exacerbating PANoptosis
